# AASDHPPT, aminoadipate-semialdehyde dehydrogenase-phosphopantetheinyl transferase (Macaca mulatta)

Lipid-related gene in the LIPID MAPS Proteome Database (LMP013662). Gene ID 100328983. UniProt F7GS66.

Alternate names: L-aminoadipate-semialdehyde dehydrogenase-phosphopantetheinyl transferase;
Map Location: chromosome:14
KEGG pathways: Pantothenate and CoA biosynthesis
GO function: holo-[acyl-carrier-protein] synthase activity (IEA); magnesium ion binding (IEA)
GO process: macromolecule biosynthetic process (IEA)
GO component: extracellular vesicular exosome (IEA)
Domains: 4'-phosphopantetheinyl transferase superfamily